Pathway: ubiquinone biosynthesis
Organism: Erwinia tasmaniensis (strain DSM 17950 / CFBP 7177 / CIP 109463 / NCPPB 4357 / Et1/99)

Class: Cofactor biosynthesis

Member: Chorismate pyruvate-lyase, gene ubiC (ETA_31050), UniProt B2VKA5, EC 4.1.3.40
  chorismate = 4-hydroxybenzoate + pyruvate [RHEA:16505]
  Location: Cytoplasm
  Evidence for the pathway: by sequence model
Member: 3-octaprenyl-4-hydroxybenzoate carboxy-lyase, gene ubiD (ETA_02430), UniProt B2VFE2, EC 4.1.1.98
  a 4-hydroxy-3-(all-trans-polyprenyl)benzoate + H(+) = a 2-(all-trans-polyprenyl)phenol + CO2 [RHEA:41680]
  Cofactors: prenylated FMN, Mn(2+)
  Location: Cell membrane; Peripheral membrane protein
  Function: Catalyzes the decarboxylation of 3-octaprenyl-4-hydroxy benzoate to 2-octaprenylphenol, an intermediate step in ubiquinone biosynthesis.
  Evidence for the pathway: by sequence model
Member: Ubiquinone/menaquinone biosynthesis C-methyltransferase UbiE, gene ubiE (ETA_02350), UniProt B2VG41, EC 2.1.1.163, 2.1.1.201
  a 2-demethylmenaquinol + S-adenosyl-L-methionine = a menaquinol + S-adenosyl-L-homocysteine + H(+) [RHEA:42640]
  a 2-methoxy-6-(all-trans-polyprenyl)benzene-1,4-diol + S-adenosyl-L-methionine = a 5-methoxy-2-methyl-3-(all-trans-polyprenyl)benzene-1,4-diol + S-adenosyl-L-homocysteine + H(+) [RHEA:28286]
  Function: Methyltransferase required for the conversion of demethylmenaquinol (DMKH2) to menaquinol (MKH2) and the conversion of 2-polyprenyl-6-methoxy-1,4-benzoquinol (DDMQH2) to 2-polyprenyl-3-methyl-6-methoxy-1,4-benzoquinol (DMQH2).
  Evidence for the pathway: by sequence model
Member: Ubiquinone biosynthesis O-methyltransferase, gene ubiG (ETA_12250), UniProt B2VIL6, EC 2.1.1.222, 2.1.1.64
  a 3-demethylubiquinol + S-adenosyl-L-methionine = a ubiquinol + S-adenosyl-L-homocysteine + H(+) [RHEA:44380]
  a 3-(all-trans-polyprenyl)benzene-1,2-diol + S-adenosyl-L-methionine = a 2-methoxy-6-(all-trans-polyprenyl)phenol + S-adenosyl-L-homocysteine + H(+) [RHEA:31411]
  Evidence for the pathway: by sequence model
Regulator: Probable protein kinase UbiB, gene ubiB (ETA_02370), UniProt B2VG47, EC 2.7.-.-
  Location: Cell inner membrane; Multi-pass membrane protein
  Function: Is probably a protein kinase regulator of UbiI activity which is involved in aerobic coenzyme Q (ubiquinone) biosynthesis.
